Periplasmic murein peptide-binding protein (mppA, b1329, UniProt P77348)

Organism: Escherichia coli K-12 MG1655
Location: Periplasm
General function: Involved in transporter activity
Specific function: Essential for the uptake of the murein peptide L-alanyl- gamma-D-glutamyl-meso-diaminopimelate. Also transports some alpha- linked peptides such as Pro-Phe-Lys with low affinity. The transport is effected by the oligopeptide permease system

Metabolites
Adenosine triphosphate; ADP; Hydrogen ion; L-alanine-D-glutamate-meso-2,6-diaminoheptanedioate; Phosphate; Water

Gene Ontology
Function: transporter activity
Process: establishment of localization; transport

References
PMID 9097039, PMID 9278503, PMID 16738553, PMID 9495761